PMD1 (SGD:S000000934)
GO-CAM causal activity model. Organism: Saccharomyces cerevisiae S288C.

Annotated activities:
- PMD1 has no recorded molecular function [GO_REF:0000015]
- PMD1 acts in ascospore formation [PMID 9383076]
Other statements:
- PMD1 (located in cytoplasm) [PMID 14562095]